SIN3B: pathway-derived functional interactions
Reactome functional interaction network. Organism: Homo sapiens.

- SIN3B acts on [activation] GLI3.
- SIN3B inhibits (-) [inhibition, same complex, shared input] SMAD2, SMAD4.
- SIN3B inhibits (-) [inhibition] GLI1, SMAD3.
- SIN3B inhibits (-) and is acted on by [activation, inhibition, shared input] CREBBP.
- SIN3B inhibits (-) and is acted on by [activation, inhibition] ARRB2, CITED1, EP300, SMO.
- SIN3B is acted on by [expression control] ESR1, GATA2.
- SIN3B is functionally linked, without direction, to [same complex, shared input] DDX20, E2F4, ETV3, HDAC1, HDAC2, MAX, MXD1, NCOR1, PPARA, RBBP4, RBBP7, RBL1, RXRA, SAP18, SAP30, SIN3A, SUFU, TBL1X, TBL1XR1, UBE3A.
- SIN3B is functionally linked, without direction, to [same complex] CTBP1, HTT, MECP2, NCOR2, SKI, SKIL, TGIF1, ZNFX1.
- SIN3B is functionally linked, without direction, to [shared input] CARM1, CHD9, FABP1, HELZ2, MED1, NCOA1, NCOA2, NCOA6, SMARCD3, TGS1.